Ligand: vemurafenib
Type: synthetic organic, approved drug

Targets:
B-Raf proto-oncogene, serine/threonine kinase [BRAF] (inhibitor, inhibition; pIC50 8.5; human; PMID 33910927)
B-Raf proto-oncogene, serine/threonine kinase [BRAF] (inhibitor, inhibition; pIC50 7.0; human; PMID 22808911)
Raf-1 proto-oncogene, serine/threonine kinase [RAF1] (inhibitor, inhibition; pIC50 6.4-7.3; human; PMID 22808911, 26343583)